Pathway: purine nucleoside salvage
Organism: Pyrococcus furiosus (strain ATCC 43587 / DSM 3638 / JCM 8422 / Vc1)

Class: Purine metabolism

Member: 6-oxopurine nucleoside phosphorylase, gene PF0853, UniProt Q8U2I1, EC 2.4.2.1
  a purine D-ribonucleoside + phosphate = a purine nucleobase + alpha-D-ribose 1-phosphate [RHEA:19805] PMID:17419725, PMID:21683167
  guanosine + phosphate = alpha-D-ribose 1-phosphate + guanine [RHEA:13233] PMID:17419725
  inosine + phosphate = alpha-D-ribose 1-phosphate + hypoxanthine [RHEA:27646] PMID:17419725, PMID:21683167
  Function: Purine nucleoside phosphorylase which is highly specific for 6-oxopurine nucleosides. Cleaves guanosine or inosine to respective bases and sugar-1-phosphate molecules. Involved in purine salvage.
  Evidence for the pathway: by sequence model
